Relations of Homo sapiens MIR1247 in Comparative Toxicogenomics Database, through Pathway Commons

MIR1247 is affected by N-acetyl-L-cysteine [PMID 25092309]; Silver [PMID 26551752]; cadmium atom [PMID 24376830]; microcystin-LR [PMID 29518473]; paracetamol [PMID 25092309, 27397436, 28545106].